MNXR181307: alcohol dehydrogenase [NAD(P)+]

Reaction: NADH (MNXM10) + (R)-(+)-citronellal (MNXM5387) = (4R)-ipsdienol (MNXM30116) + NAD(+) (MNXM8)
Not balanced or not checked.
Compounds:
- NADH (MNXM10; chebi:57945), C21H27N7O14P2, charge -2, SMILES NC(=O)C1=CN([C@@H]2O[C@H](COP(=O)([O-])OP(=O)([O-])OC[C@H]3O[C@@H](N4C=NC5=C4N=CN=C5N)[C@H](O)[C@@H]3O)[C@@H](O)[C@H]2O)C=CC1
- (R)-(+)-citronellal (MNXM5387; chebi:299), C10H18O, charge 0, SMILES CC(C)=CCC[C@@H](C)CC=O
- (4R)-ipsdienol (MNXM30116; chebi:84970), C10H16O, charge 0, SMILES C=CC(=C)C[C@@H](O)C=C(C)C
- NAD(+) (MNXM8; chebi:57540), C21H26N7O14P2, charge -1, SMILES NC(=O)C1=CC=C[N+]([C@@H]2O[C@H](COP(=O)([O-])OP(=O)([O-])OC[C@H]3O[C@@H](N4C=NC5=C4N=CN=C5N)[C@H](O)[C@@H]3O)[C@@H](O)[C@H]2O)=C1
EC numbers: 1.1.1.71 (alcohol dehydrogenase [NAD(P)(+)])

The same reaction in each source database:
- ModelSEED rxn35972 (alcohol dehydrogenase [NAD(P)+]; ALCOHOL-DEHYDROGENASE-NADP+-RXN.c.metaexp.CPD-12885_CPD-8835_NAD_NADH; alcohol dehydrogenase [NAD(P)]; alcohol:NAD(P)+ oxidoreductase; aldehyde reductase (NADPH/NADH); retinal reductase): NAD + 3 H+ + (+)-ipsdienol = NADH + (R)-(+)-Citronellal
